A pathway curated in 191 organisms.

Sub-pathway: 5-phospho-alpha-D-ribose 1-diphosphate from D-ribose 5-phosphate (route I)
Step 1 of 1:
- Ribose-phosphate pyrophosphokinase (EC 2.7.6.1), 129 proteins: D-ribose 5-phosphate + ATP = 5-phospho-alpha-D-ribose 1-diphosphate + AMP + H(+)
- Ribose-phosphate pyrophosphokinase 1 (EC 2.7.6.1), 24 proteins: D-ribose 5-phosphate + ATP = 5-phospho-alpha-D-ribose 1-diphosphate + AMP + H(+)
- Putative ribose-phosphate pyrophosphokinase 2 (EC 2.7.6.1), 15 proteins: D-ribose 5-phosphate + ATP = 5-phospho-alpha-D-ribose 1-diphosphate + AMP + H(+)
- Ribose-phosphate pyrophosphokinase 2 (EC 2.7.6.1), 12 proteins: D-ribose 5-phosphate + ATP = 5-phospho-alpha-D-ribose 1-diphosphate + AMP + H(+)
- Ribose-phosphate pyrophosphokinase 5 (EC 2.7.6.1), 2 proteins: D-ribose 5-phosphate + ATP = 5-phospho-alpha-D-ribose 1-diphosphate + AMP + H(+)
- Ribose-phosphate pyrophosphokinase 3 (EC 2.7.6.1), 2 proteins: D-ribose 5-phosphate + ATP = 5-phospho-alpha-D-ribose 1-diphosphate + AMP + H(+)
- Ribose-phosphate pyrophosphokinase 4 (EC 2.7.6.1), 1 protein: D-ribose 5-phosphate + ATP = 5-phospho-alpha-D-ribose 1-diphosphate + AMP + H(+)
- Putative ribose-phosphate pyrophosphokinase 1 (EC 2.7.6.1), 1 protein: D-ribose 5-phosphate + ATP = 5-phospho-alpha-D-ribose 1-diphosphate + AMP + H(+)
- Ribose-phosphate pyrophosphokinase A (EC 2.7.6.1), 1 protein: D-ribose 5-phosphate + ATP = 5-phospho-alpha-D-ribose 1-diphosphate + AMP + H(+)
- Ribose-phosphate pyrophosphokinase B (EC 2.7.6.1), 1 protein: D-ribose 5-phosphate + ATP = 5-phospho-alpha-D-ribose 1-diphosphate + AMP + H(+)
- Ribose-phosphate pyrophosphokinase C (EC 2.7.6.1), 1 protein: D-ribose 5-phosphate + ATP = 5-phospho-alpha-D-ribose 1-diphosphate + AMP + H(+)

Sub-pathway: 5-phospho-alpha-D-ribose 1-diphosphate from D-ribose 5-phosphate (route II)
Step 3 of 3:
- Ribose 1,5-bisphosphate phosphokinase PhnN (EC 2.7.4.23), 35 proteins: alpha-D-ribose 1,5-bisphosphate + ATP = 5-phospho-alpha-D-ribose 1-diphosphate + ADP
- Bifunctional ribose 1,5-bisphosphokinase-thymidine phosphorylase (EC 2.7.4.23, 2.4.2.4), 5 proteins: alpha-D-ribose 1,5-bisphosphate + ATP = 5-phospho-alpha-D-ribose 1-diphosphate + ADP; thymidine + phosphate = 2-deoxy-alpha-D-ribose 1-phosphate + thymine

Pathway: 5-phospho-alpha-D-ribose 1-diphosphate biosynthesis (metabolic intermediate biosynthesis).
